Pathway figure: Key features of different forms of regulated cell death
Paper: Cell death pathways: intricate connections and disease implications. Matthias Kist, et al. EMBO J. 2021 Mar 1;40(5):e106700. PMC7917554, F4
Text mining of the figure suggests these Homo sapiens genes: PARP1, MIF, GPX4

Caption: Overview of regulated cell death pathways highlighting the stimuli, key features as well as positive and negative regulators of the pathways. Gray boxes indicate cell death pathway, green boxes show negative regulators/inhibitors, while red boxes indicate activators.
